Mechanism of Hippo pathway and the hippo targets of ncRNAs
Non-coding RNAs as regulators of the Hippo pathway in cardiac development and cardiovascular disease. Mengyang Song, et al. Front Pharmacol. 2024;15(NA). PMC11063341, F1

The mechanism of Hippo pathway and the hippo targets of ncRNAs. (A) the Hippo pathway is inactivated. YAP and TAZ cannot enter the nucleus and are subsequently degraded by the proteasome. (B) the Hippo pathway is activated. YAP/TAZ enters and accumulates in the nucleus and promote the transcription of genes. MST1/2: Mammalian sterile 20-like 1/2; SAV1: Salvador; LATS1/2:Large tumor suppressor homolog 1/2; MOB1a/b:MOB kinase activator 1A/B; YAP:Yes-associated protein; TAZ: transcriptional co-activator with PDZ binding motif; VGLL4:Vestigial-like family member 4; TEAD1-4: transcription factors TEAD family

Text mining of the figure suggests these Homo sapiens genes: MST1, SAV1, MIR1825, UCA1, VGLL4, TEAD4, TEAD3, TEAD1, TEAD2, MALAT1
